Reactions and enzymes of one metabolic pathway
- hydroxymethylglutaryl-CoA reductase (NADPH) (EC 1.1.1.34) [Homo sapiens HMGCR; Mus musculus Hmgcr; Saccharomyces cerevisiae S288C HMG1, HMG2; Arabidopsis thaliana HMG1, HMG2]; hydroxymethylglutaryl-CoA reductase (EC 1.1.1.88); hydroxymethylglutaryl-CoA reductase [NAD(P)H] (EC 1.1.1.B38): (R)-mevalonate + CoA + 2 NADP+ = (S)-3-hydroxy-3-methylglutaryl-CoA + 2 NADPH + 2 H+
   note: natural substrates
   ids: KEGG R02082; MetaCyc 1.1.1.34-RXN; SABIO-RK 2092; BRENDA BR29297,BR50597,BS188050,BS451044
- hydroxymethylglutaryl-CoA reductase (NADPH) (EC 1.1.1.34) [Homo sapiens HMGCR; Mus musculus Hmgcr; Saccharomyces cerevisiae S288C HMG1, HMG2; Arabidopsis thaliana HMG1, HMG2]; hydroxymethylglutaryl-CoA reductase (EC 1.1.1.88); hydroxymethylglutaryl-CoA reductase [NAD(P)H] (EC 1.1.1.B38): (R)-mevalonate + CoA + 2 NAD+ = 3-hydroxy-3-methylglutaryl-CoA + 2 NADH + 2 H+
   note: natural substrates
   ids: KEGG R02081; MetaCyc HYDROXYMETHYLGLUTARYL-COA-REDUCTASE-RXN; SABIO-RK 6923; BRENDA BR29347,BR50597_WOP,BS188686
- mevalonate kinase (EC 2.7.1.36) [Homo sapiens MVK; Mus musculus Mvk; Saccharomyces cerevisiae S288C ERG12; Arabidopsis thaliana At5g27450]: ATP + (R)-mevalonate = ADP + (R)-5-phosphomevalonate
   note: natural substrates
   ids: KEGG R02245; MetaCyc MEVALONATE-KINASE-RXN; SABIO-RK 2215; BRENDA BR47775
- mevalonate 3-kinase (EC 2.7.1.185): ATP + (R)-mevalonate = ADP + (R)-3-phosphomevalonate
   note: natural substrates
   ids: MetaCyc RXN-15647; BRENDA BR51126
- acetyl-CoA C-myristoyltransferase (EC 2.3.1.155) [Homo sapiens SCP2, ACAA1; Mus musculus Scp2, Acaa1a, Acaa1b]; acetyl-CoA C-acyltransferase (EC 2.3.1.16) [Homo sapiens HADHB, SCP2, ACAA1, ACAA2; Mus musculus Hadhb, Scp2, Acaa1a, Acaa1b, Acaa2; Saccharomyces cerevisiae S288C POT1; Escherichia coli K-12 fadA, fadI; Arabidopsis thaliana KAT1, PED1, KAT5; Bacillus subtilis subsp. subtilis str. 168 fadA]; [acyl-carrier-protein] S-acetyltransferase (EC 2.3.1.38) [Homo sapiens FASN; Mus musculus Fasn; Saccharomyces cerevisiae S288C FAS1]; acetyl-CoA C-acetyltransferase (EC 2.3.1.9) [Homo sapiens ACAT2, ACAA1, ACAT1, ACAA2; Mus musculus Acat2, Acaa1a, Acaa1b, Acat1, Acaa2; Saccharomyces cerevisiae S288C ERG10; Escherichia coli K-12 atoB, yqeF; Arabidopsis thaliana ACCT1, ACCT2; Bacillus subtilis subsp. subtilis str. 168 mmgA]; hydroxymethylglutaryl-CoA reductase (NADPH) (EC 1.1.1.34) [Homo sapiens HMGCR; Mus musculus Hmgcr; Saccharomyces cerevisiae S288C HMG1, HMG2; Arabidopsis thaliana HMG1, HMG2]: 2 acetyl-CoA = CoA + acetoacetyl-CoA
   note: natural substrates
   ids: KEGG R00238; MetaCyc ACETYL-COA-ACETYLTRANSFER-RXN; SABIO-RK 531; BRENDA BR44092
- hydroxymethylglutaryl-CoA synthase (EC 2.3.3.10) [Homo sapiens HMGCS1, HMGCS2; Mus musculus Hmgcs1, Hmgcs2; Saccharomyces cerevisiae S288C ERG13; Arabidopsis thaliana HMGS]: acetyl-CoA + H2O + acetoacetyl-CoA = (S)-3-hydroxy-3-methylglutaryl-CoA + CoA
   note: possibly two-step reaction (acetoacetyl-CoA-lyase, thioester-hydrolysing); natural substrates
   ids: KEGG R01978; MetaCyc HYDROXYMETHYLGLUTARYL-COA-SYNTHASE-RXN; SABIO-RK 2021; BRENDA BR44119
- phosphomevalonate kinase (EC 2.7.4.2) [Homo sapiens PMVK; Mus musculus Pmvk; Saccharomyces cerevisiae S288C ERG8; Arabidopsis thaliana PMK]: ATP + (R)-5-phosphomevalonate = ADP + (R)-5-diphosphomevalonate
   note: natural substrates
   ids: KEGG R03245; MetaCyc PHOSPHOMEVALONATE-KINASE-RXN; SABIO-RK 3066; BRENDA BR48074
- phosphomevalonate decarboxylase (EC 4.1.1.99): ATP + (R)-5-phosphomevalonate = ADP + phosphate + isopentenyl phosphate + CO2
   note: natural substrates
   ids: MetaCyc RXN-10067; BRENDA BR51139
- mevalonate-3-phosphate 5-kinase (EC 2.7.1.186): ATP + (R)-3-phosphomevalonate = ADP + (R)-3,5-bisphosphomevalonate
   note: natural substrates
   ids: MetaCyc RXN-15648; BRENDA BR51127,BS427356
- diphosphomevalonate decarboxylase (EC 4.1.1.33) [Homo sapiens MVD; Mus musculus Mvd; Saccharomyces cerevisiae S288C MVD1; Arabidopsis thaliana MVD1, MVD2]: ATP + (R)-5-diphosphomevalonate = ADP + phosphate + isopentenyl diphosphate + CO2
   note: possibly intermediate ((R)-5-diphospho-3-phosphomevalonate); natural substrates
   ids: KEGG R01121; MetaCyc DIPHOSPHOMEVALONTE-DECARBOXYLASE-RXN; SABIO-RK 1380; BRENDA BR292
- isopentenyl phosphate kinase (EC 2.7.4.26) [Arabidopsis thaliana IPK]: ATP + isopentenyl phosphate = ADP + isopentenyl diphosphate
   note: natural substrates
   ids: MetaCyc RXN-10068; BRENDA BR50003
- bisphosphomevalonate decarboxylase (EC 4.1.1.110): (R)-3,5-bisphosphomevalonate = isopentenyl phosphate + CO2 + phosphate
   note: This hypothetical reaction is catalyzed by an as yet unidentified mevalonate-3,5-bisphosphate decarboxylase |CITS: [24914732][24755225]|.; natural substrates
   ids: MetaCyc RXN-15649; BRENDA BR52424
- isopentenyl-diphosphate DELTA-isomerase (EC 5.3.3.2) [Homo sapiens IDI1, IDI2; Mus musculus Idi1, Idi2; Saccharomyces cerevisiae S288C IDI1; Escherichia coli K-12 idi; Arabidopsis thaliana IPP1, IPP2; Bacillus subtilis subsp. subtilis str. 168 fni]: Isopentenyl diphosphate = dimethylallyl diphosphate
   note: natural substrates
   ids: KEGG R01123; MetaCyc IPPISOM-RXN; SABIO-RK 1382; BRENDA BR247
- isoprene synthase (EC 4.2.3.27): dimethylallyl diphosphate = isoprene + diphosphate
   note: natural substrates
   ids: KEGG R08199; MetaCyc 4.2.3.27-RXN; SABIO-RK 15631; BRENDA BR48809
- adenylate dimethylallyltransferase (ADP/ATP-dependent) (EC 2.5.1.112) [Arabidopsis thaliana IPT1, IPT3, IPT4, IPT5, IPT6, IPT7, IPT8]; adenylate dimethylallyltransferase (EC 2.5.1.27) [Arabidopsis thaliana IPT1]: dimethylallyl diphosphate + ADP = diphosphate + N6-(dimethylallyl)adenosine 5'-diphosphate
   note: natural substrates
   ids: KEGG R08052; MetaCyc RXN-4305; SABIO-RK 7651; BRENDA BR50802
Gene names in square brackets are Swiss-Prot proteins with that EC number.

Pathway: mevalonate metabolism (BRENDA pathway; reactions matched in BKMS-react)